Nanchangmycin biosynthetic gene cluster (DoBISCUIT) (part 1 of 2)

Organism: Streptomyces nanchangensis; strain NS3226

Genes, in cluster order
- nanT1 (Nanch_00010, AF521085 2052-682, -): putative major facilitator superfamily transporter. 4.3 transport
- nanT2 (Nanch_00020, AF521085 2064-2879, +): hypothetical protein. 5.4 hypothetical protein
  note: putative ABC transporter
  PMID 12770825: A complete gene cluster from Streptomyces nanchangensis NS3226 encoding biosynthesis of the polyether ionophore nanchangmycin. (Chem Biol. , 2003) Curator's comment: Nanchangmycin生合成のためのcomplete gene clusterの報告。 (complete clusterと言っているが、同定されたclusterがNanchangmycin生合成に十分かは確認されていない。) 配列解析からの機能予測 NanT2: ABC transporter NanchangmycinのATP-dependent effluxに関与するかもしれない。
- nanT3 (Nanch_00030, AF521085 3117-3818, +): putative two-component system response regulator. 4.1 transcriptional regulator
  note: putative two-component response regulator
  PMID 12770825: A complete gene cluster from Streptomyces nanchangensis NS3226 encoding biosynthesis of the polyether ionophore nanchangmycin. (Chem Biol. , 2003) Curator's comment: Nanchangmycin生合成のためのcomplete gene clusterの報告。 (complete clusterと言っているが、同定されたclusterがNanchangmycin生合成に十分かは確認されていない。) 配列解析からの機能予測 NanT3: Two-component response regulator nanR1 and nanR2の下流に明らかなtwo-component signal transduction systemがある。 これはNanT5: putative sensor histidine kinaseとNanT3: putative response regulator proteinから成る。 両者はnitrate/nitrite pathway regulatorsのメンバーにとても似ている。 Related Reference ACC Q9RIM0 PmId PMID 16272382: Identification of a novel two-component system SenS/SenR modulating the production of the catalase-peroxidase CpeB and the haem-binding protein HbpS in Streptomyces reticuli. (Microbiology. , 2005) Curator's comment: 35th(Q9RIM0) 35%, 2e-14 Streptomyces reticuli_senR Response regulatory protein SenSは、N末に5つの膜貫通domainsが予測されるsensor histidine kinaseである。 SenRは、C末 DNA-binding motifのあるresponse regulatorである。 新規のtwo-component system SenS/SenRは、furS-cpeB operon と hbpS geneの発現をnegativeに調節する。SenS/SenRの存在は、S. reticuliにおけるhaemin と redox-cycling compound plumbaginへの抵抗性をかなり拡大する。 ACC Q9RPE9 PmId PMID 10464204: Identification of a two-component signal transduction system from Corynebacterium diphtheriae that activates gene expression in response to the presence of heme and hemoglobin. (J Bacteriol. , 1999) Curator's comment: 110th(Q9RPE9) 32%, 8e-11 Corynebacterium diphtheriae_chrA Response regul
- nanT4 (Nanch_00040, AF521085 4923-3724, -): hypothetical protein. 5.4 hypothetical protein
  note: hypothetical chemoreceptor
  PMID 12770825: A complete gene cluster from Streptomyces nanchangensis NS3226 encoding biosynthesis of the polyether ionophore nanchangmycin. (Chem Biol. , 2003) Curator's comment: Nanchangmycin生合成のためのcomplete gene clusterの報告。 (complete clusterと言っているが、同定されたclusterがNanchangmycin生合成に十分かは確認されていない。) 配列解析からの機能予測 NanT4: Chemoreceptor NanT5: putative sensor histidine kinaseとNanT3: putative response regulator proteinの間に、putative chemoreceptorをコードするNanT4があり、nanT5と同じ向きで転写される。これは細菌の膜貫通シグナル伝達を暗示し、特異的な化学物質の認識と、非共有結合的に関連したhistidine kinaseの調節により、細菌のchemoreceptorsによって媒介される。 Naのionophoreとして最も役立つであろうnanchangmycinの場合、細胞内のkinase活性を調節する膜貫通シグナルを生み出すために、ligandは膜貫通receptorの外部domainに結合するかもしれない。そして順々にnanchangmycin産生を調節する。
- nanT5 (Nanch_00050, AF521085 6106-4916, -): putative two-component system histidine kinase. 5.1 general function
  note: putative two-component sensor histidine kinase
  PMID 12770825: A complete gene cluster from Streptomyces nanchangensis NS3226 encoding biosynthesis of the polyether ionophore nanchangmycin. (Chem Biol. , 2003) Curator's comment: Nanchangmycin生合成のためのcomplete gene clusterの報告。 (complete clusterと言っているが、同定されたclusterがNanchangmycin生合成に十分かは確認されていない。) 配列解析からの機能予測 NanT5: Two-component sensor histidine kinase nanR1 and nanR2の下流に明らかなtwo-component signal transduction systemがある。 これはNanT5: putative sensor histidine kinaseとNanT3: putative response regulator proteinから成る。 両者はnitrate/nitrite pathway regulatorsのメンバーにとても似ている。 Related Reference ACC Q9RIM1 PmId PMID 16272382: Identification of a novel two-component system SenS/SenR modulating the production of the catalase-peroxidase CpeB and the haem-binding protein HbpS in Streptomyces reticuli. (Microbiology. , 2005) Curator's comment: blast search id32.32%, 2e-05 Streptomyces reticuli_senS Histidine autokinase SenSは、N末に5つの膜貫通domainsが予測されるsensor histidine kinaseである。 SenRは、C末 DNA-binding motifのあるresponse regulatorである。 新規のtwo-component system SenS/SenRは、furS-cpeB operon と hbpS geneの発現をnegativeに調節する。SenS/SenRの存在は、S. reticuliにおけるhaemin と redox-cycling compound plumbaginへの抵抗性をかなり拡大する。 Family/Domain FD IPR003594 Curator's comment: [IPR003594] ATPase-like, ATP-binding domain (Domain)
- nanR1 (Nanch_00060, AF521085 7493-6768, -): putative transcriptional regulator. SARP family; 4.1 transcriptional regulator
  note: putative regulatory protein
  PMID 12770825: A complete gene cluster from Streptomyces nanchangensis NS3226 encoding biosynthesis of the polyether ionophore nanchangmycin. (Chem Biol. , 2003) Curator's comment: Nanchangmycin生合成のためのcomplete gene clusterの報告。 (complete clusterと言っているが、同定されたclusterがNanchangmycin生合成に十分かは確認されていない。) 配列解析からの機能予測 NanR1: Regulatory protein nanR1 and nanR2はPKS loading moduleの上流にあり、Streptomyces antibiotic regulatory protein(SARP) familyに属するtranscriptional activatorsに似ている。 SARP familyのタンパクはN末に、E.coli activator OmpRのC末にあるDNA binding domainに似たAA motifsを持っている。このmotifsは、NanR1 and NanR2にもとてもはっきりと見られる。 転写を活性化するため、Streptomycesの抗生物質生合成遺伝子の上流にある特異的配列とSARPsは相互作用すると信じられている。特徴的なSARP binding sitesは、nanT3, nanT5, and nanR2の上流にみられる。 Related Reference ACC Q846W3 NITE Monen_00280 PmId PMID 12940979: Analysis of the biosynthetic gene cluster for the polyether antibiotic monensin in Streptomyces cinnamonensis and evidence for the role of monB and monC genes in oxidative cyclization. (Mol Microbiol. , 2003) Curator's comment: 5th(Q846W3) 53%, 5e-58 Streptomyces cinnamonensis_monRI activator protein MonRI は、SARP familyのpathway-specific activatorsに相同性あり。 monRI をpromoter下に入れて過剰発現させるとmonensin産生が増えることを確認している。
- nanR2 (Nanch_00070, AF521085 8334-7573, -): putative transcriptional regulator. SARP family; 4.1 transcriptional regulator
  note: putative regulatory protein
  PMID 12770825: A complete gene cluster from Streptomyces nanchangensis NS3226 encoding biosynthesis of the polyether ionophore nanchangmycin. (Chem Biol. , 2003) Curator's comment: Nanchangmycin生合成のためのcomplete gene clusterの報告。 (complete clusterと言っているが、同定されたclusterがNanchangmycin生合成に十分かは確認されていない。) 配列解析からの機能予測 NanR2: Regulatory protein nanR1 and nanR2はPKS loading moduleの上流にあり、Streptomyces antibiotic regulatory protein(SARP) familyに属するtranscriptional activatorsに似ている。 SARP familyのタンパクはN末に、E.coli activator OmpRのC末にあるDNA binding domainに似たAA motifsを持っている。このmotifsは、NanR1 and NanR2にもとてもはっきりと見られる。 転写を活性化するため、Streptomycesの抗生物質生合成遺伝子の上流にある特異的配列とSARPsは相互作用すると信じられている。特徴的なSARP binding sitesは、nanT3, nanT5, and nanR2の上流にみられる。 Related Reference ACC Q846W3 NITE Monen_00280 PmId PMID 12940979: Analysis of the biosynthetic gene cluster for the polyether antibiotic monensin in Streptomyces cinnamonensis and evidence for the role of monB and monC genes in oxidative cyclization. (Mol Microbiol. , 2003) Curator's comment: 4th(Q846W3) 51%, 3e-62 Streptomyces cinnamonensis_monRI activator protein MonRI は、SARP familyのpathway-specific activatorsに相同性あり。 monRI をpromoter下に入れて過剰発現させるとmonensin産生が増えることを確認している。
- nanA1 (Nanch_00080, AF521085 8919-17627, +): polyketide synthase. 1.1 PKS
  note: PKS
  modules and substrates: 0 malonyl-CoA; 1 methylmalonyl-CoA
  domain order (lower case is inactive): KSQ - AT - ACP - KS - AT - dh - kr - ACP
  PMID 12770825: A complete gene cluster from Streptomyces nanchangensis NS3226 encoding biosynthesis of the polyether ionophore nanchangmycin. (Chem Biol. , 2003) Curator's comment: Nanchangmycin生合成のためのcomplete gene clusterの報告。 (complete clusterと言っているが、同定されたclusterがNanchangmycin生合成に十分かは確認されていない。) NanA1: PKS Lading module(KSQ, ATa, ACP) Module 1(KS, ATp, DH, KR, ACP) KSQ domainはKS domainに似ているが、active site Cys→Gln(Q) starter unitを産生するためにmalonyl-ACP decarboxylaseとして働く。 module 1のKR domainは4つの保存されたactive site残基のうち2つが変更されているためinactive. 明らかに機能的なDH1 domainは、結果としてsilent.
- nanA2 (Nanch_00090, AF521085 17642-24313, +): polyketide synthase. 1.1 PKS
  note: PKS
  modules and substrates: 2 methylmalonyl-CoA
  domain order (lower case is inactive): KS - AT - DH - ER - KR - ACP
  PMID 12770825: A complete gene cluster from Streptomyces nanchangensis NS3226 encoding biosynthesis of the polyether ionophore nanchangmycin. (Chem Biol. , 2003) Curator's comment: Nanchangmycin生合成のためのcomplete gene clusterの報告。 (complete clusterと言っているが、同定されたclusterがNanchangmycin生合成に十分かは確認されていない。) NanA2: PKS Module 2(KS, ATp, DH, ER, KR, ACP)
- nanA3 (Nanch_00100, AF521085 24310-36408, +): polyketide synthase. 1.1 PKS
  note: PKS
  modules and substrates: 3 malonyl-CoA; 4 methylmalonyl-CoA
  domain order (lower case is inactive): KS - AT - DH - KR - ACP - KS - AT - DH - ER - KR - ACP
  PMID 12770825: A complete gene cluster from Streptomyces nanchangensis NS3226 encoding biosynthesis of the polyether ionophore nanchangmycin. (Chem Biol. , 2003) Curator's comment: Nanchangmycin生合成のためのcomplete gene clusterの報告。 (complete clusterと言っているが、同定されたclusterがNanchangmycin生合成に十分かは確認されていない。) NanA3: PKS Module 3(KS, ATa, DH, KR, ACP) Module 4(KS, ATp, DH, ER, KR, ACP)
- nanA4 (Nanch_00110, AF521085 36429-48299, +): polyketide synthase. 1.1 PKS
  note: PKS
  modules and substrates: 5 methylmalonyl-CoA; 6 malonyl-CoA
  domain order (lower case is inactive): KS - AT - dh - kr - ACP - KS - AT - dh - er - KR - ACP
  PMID 12770825: A complete gene cluster from Streptomyces nanchangensis NS3226 encoding biosynthesis of the polyether ionophore nanchangmycin. (Chem Biol. , 2003) Curator's comment: Nanchangmycin生合成のためのcomplete gene clusterの報告。 (complete clusterと言っているが、同定されたclusterがNanchangmycin生合成に十分かは確認されていない。) NanA4: PKS Module 5(KS, ATp, DH, KR, ACP) Module 6(KS, ATa, DH, ER, KR, ACP) module 5のKR domainは4つの保存されたactive site残基のうち2つが変更されているためinactive. module 6のDH domainも保存されたactive site残基が変更されているためinactive. module 5の DH domainとmodule 6のER domainは、明らかに機能的だが結果としてsilent. KR6 domainの不活化はC-19にketo基を持ち、4-O-methyl-L-rhodinoseと抗菌活性を失ったNanchangmycin aglyconeを産生した。
- nanA5 (Nanch_00120, AF521085 48345-60284, +): polyketide synthase. 1.1 PKS
  note: PKS
  modules and substrates: 7 methylmalonyl-CoA; 8 malonyl-CoA
  domain order (lower case is inactive): KS - AT - DH - KR - ACP - KS - AT - DH - ER - KR - ACP
  PMID 12770825: A complete gene cluster from Streptomyces nanchangensis NS3226 encoding biosynthesis of the polyether ionophore nanchangmycin. (Chem Biol. , 2003) Curator's comment: Nanchangmycin生合成のためのcomplete gene clusterの報告。 (complete clusterと言っているが、同定されたclusterがNanchangmycin生合成に十分かは確認されていない。) NanA5: PKS Module 7(KS, ATp, DH, KR, ACP) Module 8(KS, ATa, DH, ER, KR, ACP)
- nanA6 (Nanch_00130, AF521085 60305-65302, +): polyketide synthase. 1.1 PKS
  note: PKS
  modules and substrates: 9 malonyl-CoA
  domain order (lower case is inactive): KS - AT - kr - ACP
  PMID 12770825: A complete gene cluster from Streptomyces nanchangensis NS3226 encoding biosynthesis of the polyether ionophore nanchangmycin. (Chem Biol. , 2003) Curator's comment: Nanchangmycin生合成のためのcomplete gene clusterの報告。 (complete clusterと言っているが、同定されたclusterがNanchangmycin生合成に十分かは確認されていない。) NanA6: PKS Module 9(KS, ATa, KR, ACP) module 9のKR domainは4つの保存されたactive site残基のうち2つが変更されているためinactive.
- nanG5 (Nanch_00140, AF521085 66747-65365, -): 4-O-methyl-L-rhodinose glycosyltransferase. 2.3 modification addition of sugar moiety
  note: putative glycosyltransferase
  PMID 12770825: A complete gene cluster from Streptomyces nanchangensis NS3226 encoding biosynthesis of the polyether ionophore nanchangmycin. (Chem Biol. , 2003) PMID 18482697: Mechanism of thioesterase-catalyzed chain release in the biosynthesis of the polyether antibiotic nanchangmycin. (Chem Biol. , 2008) Curator's comment: [PMID: 12770825](2003) Nanchangmycin生合成のためのcomplete gene clusterの報告。 (complete clusterと言っているが、同定されたclusterがNanchangmycin生合成に十分かは確認されていない。) 配列解析からの機能予測。 NanG5: Glycosyl transferase --- [PMID: 18482697](2008) nanG5 deletionによりnanchangmycin生合成は廃止され、deoxy sugarを欠いたnanchangmycin aglyconeが少量蓄積する。 その他の実験結果とも合わせて、glycosylase NanG5によって触媒されるのはnanchangmycin生合成における最後から2つ目のステップで、ACPに結合したpolyether aglyconeのC-19 hydroxyl基へdeoxy sugar 4-O-methyl-L-rhodinoseを付着する、と強く示唆されている。
- nanM (Nanch_00150, AF521085 66881-67798, +): putative NDP-hexose O-methyltransferase. 4-O-methyl-L-rhodinose; 2.3 modification addition of sugar moiety; EC 2.1.1.-
  note: putative methyltransferase
  PMID 12770825: A complete gene cluster from Streptomyces nanchangensis NS3226 encoding biosynthesis of the polyether ionophore nanchangmycin. (Chem Biol. , 2003) Curator's comment: Nanchangmycin生合成のためのcomplete gene clusterの報告。 (complete clusterと言っているが、同定されたclusterがNanchangmycin生合成に十分かは確認されていない。) 配列解析からの機能予測。 NanM: Methyltransferase Nanchangmycinのsugar moiety(4-O-methyl-L-rhodinose)の生合成において、NanMはdTDP-L-rhodinoseの4-O-methylationを触媒し、4-O-methyl-L-rhodinoseを生成するようだ。 Related Reference ACC Q2I754 PmId PMID 16632249: Biosynthesis of the terpene phenalinolactone in Streptomyces sp. Tu6071: analysis of the gene cluster and generation of derivatives. (Chem Biol. , 2006) Curator's comment: 2nd(Q2I754) 62%, 1e-111 Streptomyces sp. Tu6071_plaM1 PlaM1 PlaM1は、putative rhodinosyl-4-O-methyltransferase_NanMと高い相同性あり。 PlaM1 inactive mutantでは、wildの主要代謝産物phenalinolactones A and Dが両方とも産生されず、新しい代謝産物を産生する。それはphenalinolactones chromophoreの典型的なUV/VIS spectrumを示すが、HPLC/electrospray ionization (ESI)-MSによって解析したところ、methyl基がないことがわかった。さらに1H-NMR spectroscopyからその位置を同定した。 以上からPlaM1がL-amicetosyl-4''-O-methyltransferaseであることが実証された。
- nanG4 (Nanch_00160, AF521085 67823-68863, +): putative NDP-hexose C-4 ketoreductase. 4-O-methyl-L-rhodinose; 2.3 modification addition of sugar moiety
  note: NDP-D-glucose-4,6-dehydratase; NDP-D-glucose-4-epimerase; NDP-D-glucose-4-reductase
  PMID 12770825: A complete gene cluster from Streptomyces nanchangensis NS3226 encoding biosynthesis of the polyether ionophore nanchangmycin. (Chem Biol. , 2003) Curator's comment: Nanchangmycin生合成のためのcomplete gene clusterの報告。 (complete clusterと言っているが、同定されたclusterがNanchangmycin生合成に十分かは確認されていない。) 配列解析からの機能予測。 NanG4: NDP-D-glucose-4,6-dehydratase, NDP-D-glucose-4-epimerase, NDP-D-glucose-4-reductase 4-O-methyl-L-rhodinose生合成経路を提唱しているFig. 4では、 dTDP-4-keto-2,6-dideoxy-D-Glu ↓dehydratase dTDP-D-cinerulose ↓epimerase dTDP-L-cinerulose ↓reductase dTDP-L-rhodinose のtrifunctionが割り当てられている。 Related Reference ACC Q9L4S7 NITE Urd_00230 PmId PMID 11094336: The NDP-sugar co-substrate concentration and the enzyme expression level influence the substrate specificity of glycosyltransferases: cloning and characterization of deoxysugar biosynthetic genes of the urdamycin biosynthetic gene cluster. (Chem Biol. , 2000) Curator's comment: 5th(Q9L4S7) 47%, 5e-52 Streptomyces fradiae_urdZ3 NDP-hexose 4-ketoreductase UrdZ3 [Urd_00230]putative NDP-hexose C-4 ketoreductase urdZ3, urdQ and urdZ1をそれぞれ不活化するとL-rhodinoseを産生できない株となり、主にurdamycinone B (D-olivoseあり、L-rhodinoseなし)を蓄積。 各genesで相補され、urdamycin A産生回復。 よってこれらのgenesはNDP-L-rhodinose生合成にのみ関与する。 urdamycin deoxysugar(NDP-D-olivose, NDP-L-rhodinose)生合成経路のFigあり。 UrdZ3 = NDP-L-cinerulose → NDP-L-rhodinose この機能的割り当てを確認するにはさらなる研究が必要。 urdR不活化株で蓄積するurdamycin MはD-rhodinoseを含むので、 UrdZ3 = NDP-D-cinerulose → NDP-D-rhodinose の還元もできるようだ。 ACC O33708 NITE Adria_00200 PmId
- nanG3 (Nanch_00170, AF521085 68860-70164, +): putative pyridoxamine 5'-monophosphate-dependent NDP-hexose C-3 dehydratase. 4-O-methyl-L-rhodinose; 2.3 modification addition of sugar moiety
  note: putative NDP-D-glucose-3,4-dehydratase
  PMID 12770825: A complete gene cluster from Streptomyces nanchangensis NS3226 encoding biosynthesis of the polyether ionophore nanchangmycin. (Chem Biol. , 2003) Curator's comment: Nanchangmycin生合成のためのcomplete gene clusterの報告。 (complete clusterと言っているが、同定されたclusterがNanchangmycin生合成に十分かは確認されていない。) 配列解析からの機能予測。 NanG3: NDP-D-glucose-3,4-dehydratase and perosamine synthase 4-O-methyl-L-rhodinose生合成経路を提唱しているFig. 4では、 dTDP-4-keto-6-deoxy-D-Glu ↓dehydratase dTDP-4-keto-2,6-dideoxy-D-Glu に機能割り当てされている。 Related Reference ACC Q9L4S6 NITE Urd_00240 PmId PMID 11094336: The NDP-sugar co-substrate concentration and the enzyme expression level influence the substrate specificity of glycosyltransferases: cloning and characterization of deoxysugar biosynthetic genes of the urdamycin biosynthetic gene cluster. (Chem Biol. , 2000) PMID 17434221: Surprising production of a new urdamycin derivative by S. fradiae Delta urdQ/R. (J Biotechnol. , 2007) Curator's comment: 4th(Q9L4S6) 79%, 0.0 Streptomyces fradiae_urdQ NDP-hexose 3,4-dehydratase UrdQ [Urd_00240]putative pyridoxamine 5'-monophosphate-dependent NDP-hexose C-3 dehydratase --- [PMID: 11094336](2000) urdZ3, urdQ and urdZ1をそれぞれ不活化するとL-rhodinoseを産生できない株となり、主にurdamycinone B (D-olivoseあり、L-rhodinoseなし)を蓄積。各genesで相補され、urdamycin A産生回復。 よってこれらのgenesはNDP-L-rhodinose生合成にのみ関与する。 urdamycin deoxysugar(NDP-D-olivose, NDP-L-rhodinose)生合成経路のFigあり。 UrdQ = NDP-4-keto-2,6-dideoxy-D-glucose → NDP-D-cinerulose この機能的割り当てを確認するにはさらなる研究が必要。 --- [PMID: 17434221](2007